Pathway: protein lipoylation via endogenous pathway
Organism: Marinomonas sp. (strain MWYL1)

Class: Protein modification

Sub-pathway: protein N(6)-(lipoyl)lysine from octanoyl-[acyl-carrier-protein]
Step 1 of 2: Octanoyltransferase, gene lipB (Mmwyl1_2842), UniProt A6VZ75, EC 2.3.1.181
  octanoyl-[ACP] + L-lysyl-[protein] = N(6)-octanoyl-L-lysyl-[protein] + holo-[ACP] + H(+) [RHEA:17665]
  Location: Cytoplasm
  Evidence for the pathway: by sequence model
